Betaine biosynthesis via choline pathway in Cereibacter sphaeroides (strain KD131 / KCTC 12085) (Rhodobacter sphaeroides)

Class: Amine and polyamine biosynthesis

Sub-pathway: betaine from betaine aldehyde
Step 1 of 1: Betaine aldehyde dehydrogenase, gene betB (RSKD131_0494), UniProt B9KNS6, EC 1.2.1.8
  betaine aldehyde + NAD(+) + H2O => glycine betaine + NADH + 2 H(+) [RHEA:15305]
  Cofactors: K(+)
  Evidence for the pathway: by sequence model
